selenoprotein P
KEGG ortholog K25753
Symbol: SELENOP

Functional classification
- KEGG Orthology (KO) > Not Included in Pathway or Brite > Unclassified: signaling and cellular processes > Transport

Genes in model organisms
- Homo sapiens (human): SELENOP
- Mus musculus (house mouse): Selenop
- Rattus norvegicus (rat): Selenop
- Danio rerio (zebrafish): selenop, selenop2

Cross-references
- GO: 0008430

References
- Hill KE et al. The cDNA for rat selenoprotein P contains 10 TGA codons in the open reading frame. J Biol Chem 266:10050-3 (1991) PMID:2037562
